# neuroserpin
KEGG ortholog K23412
Symbol: SERPINI1

Diseases
* Familial encephalopathy with neuroserpin inclusion bodies (H01212)

Functional classification
* KEGG Orthology (KO) > Brite Hierarchies > Protein families: metabolism > Peptidases and inhibitors
* Peptidases and inhibitors > Peptidase inhibitors > Family I4: serpin family

Genes in model organisms
* Homo sapiens (human): SERPINI1
* Mus musculus (house mouse): Serpini1
* Rattus norvegicus (rat): Serpini1
* Danio rerio (zebrafish): serpini1

Cross-references
* GO: 0004867

References
* Schrimpf SP et al. Human neuroserpin (PI12): cDNA cloning and chromosomal localization to 3q26. Genomics 40:55-62 (1997) PMID:9070919
